Schematic of the S1P/S1PR3/p38 MAPK signaling pathway involved in neuroinflammation
Critical roles of sphingosine kinase 1 in the regulation of neuroinflammation and neuronal injury after spinal cord injury. Chenjian Wang, et al. J Neuroinflammation. 2021;18:50. PMC7893778, F8

a Schematic of the S1P/S1PR3/p38 MAPK signaling pathway involved in neuroinflammation. After LPS stimulation or spinal cord injury, resting microglia underwent M1 polarization and released proinflammatory mediators to induce neuronal apoptosis, which was improved by the specific inhibitors. b One of the Sphk1/S1P signaling pathways. S1P catalyzed by Sphk1 in the cytoplasm are transported outside the cell and bind to membrane receptors (S1PR3), then downstream activation of p38 MAPK phosphorylation and NF-κB nuclear transcription is triggered
